Reaction: 6-O-cis-methoxy-mycolyl-trehalose 6-phosphate + H2O = trehalose-cis-methoxy-mono-mycolate + phosphate
Mass and charge balanced.

The same reaction in each source database:
- MetaCyc: 6-O-cis-methoxy-mycolyl-trehalose 6-phosphate + H2O => trehalose-cis-methoxy-mono-mycolate + phosphate
- ModelSEED: H2O + 6-O-cis-methoxy-mycolyl-trehalose-6-phosphate = Phosphate + trehalose-cis-methoxy-mono-mycolate

Names: 6-O-cis-methoxy-mycolyl-trehalose-6-phosphatase; RXN1G-1436.c; RXN1G-1436.e; trehalose-phosphatase
EC numbers: 3.1.3.12 (trehalose-phosphatase)
Source identifiers: MetaCyc RXN1G-1436, ModelSEED rxn26561, ModelSEED rxn38561
MetaNetX MNXR123478
